# IscR regulon

Organism: Clostridium difficile 630
Source: RegPrecise 3
Regulator type: Transcription factor
Regulation mode: repressor
Size: 3 genes in 1 operons
Method: comparative genomics reconstruction; positions are relative to the first gene's start codon

Regulated operons:
Operon iscR-iscS-iscU
  Sites: TTAATCTTGACAAAATTAGTAGGGTATAA at -98 (score 6); GTAATTCCTACTAAAACAGTATGAATTAG at -53 (score 5.4)
  iscR (CD1278): Iron-sulfur cluster assembly transcription factor IscR
  iscS (CD1279): Cysteine desulfurase (EC 2.8.1.7)
  iscU (CD1280): Iron-sulfur cluster assembly scaffold protein IscU/NifU-like

Biological process: Iron-sulfur cluster biogenesis
Effector: Iron-sulfur cluster redox state
Regulator family: Rrf2
Regulator locus tag: CD1278
Regulog: IscR - Clostridia-2
